Effect of androgens on endothelial cells and their key  mechanisms in regulating endothelium-dependent vasodilation
Endothelial Dysfunction in Sex-Specific Disparities in Cardiovascular Diseases: Biological Mechanisms, Diagnostic-Therapeutic Differences, and Translational Medicine Strategies. Canran Lv, et al. Rev Cardiovasc Med. 2025 Nov;26(11). PMC12681012, F2

The effect of androgens on endothelial cells and their key mechanisms in regulating endothelium-dependent vasodilation. Androgens exert dual effects on endothelial cells via AR signaling. They stimulate pro-inflammatory, pro-apoptotic, and calcification pathways (right) while promoting vasodilation, proliferation, and anti-inflammatory responses (left), reflecting context-dependent vascular modulation. In the NO pathway, physiological concentrations of ​​androgens​​ activate eNOS within minutes by inducing two signaling pathways (blue arrows) and enhancing eNOS transcription (black arrows), resulting in long-term induction of NO levels. In the ET-1 pathway, elevated androgen levels induce ET-1 transcription (black arrows) and mediate vasoconstriction. MAPK, mitogen-activated protein kinase; AR, androgen receptor

Candidate Homo sapiens genes, from OCR of the figure and alias matching: AR, PIK3CA, PIK3CB, PIK3CD, PIK3CG, PIK3R3, PIK3R4, PIK3R5, PIK3R6, PIK3R1, PIK3R2, AKT1, AKT2, AKT3, EDN1, CYP19A1, MAPK1, MAPK3, NOS3, ENO4, MAPK11, MAPK12, MAPK13, MAPK14, MAPK8, MAPK9, MAPK10, ECE1
